Organism: Homo sapiens

Ligands in cell-cell communication lists:
1. C1QA (Complement C1q subcomponent subunit A): listed by ConnectomeDB2025; PMID 32894219
2. C1QB (Complement C1q subcomponent subunit B): listed by ConnectomeDB2025; PMID 32894219
3. C1QC (Complement C1q subcomponent subunit C): listed by ConnectomeDB2025; PMID 32894219
4. GNAS (Protein ALEX): listed by NicheNet v2

Receptor: ADCY5
Protein name: Adenylate cyclase type 5